Category: Prostatic Hypertrophy
Organism: Homo sapiens
Source: DisGeNet, disease

Members (4):
1. FGF7, KLK3, PRL, SRD5A2